A lipid-related gene of Homo sapiens (LIPID MAPS Proteome Database).

EC Number: 3.1.1.4
Summary: The protein encoded by this gene is an A2 phospholipase, a class of enzyme that catalyzes the release of fatty acids from phospholipids. The encoded protein may play a role in phospholipid remodelling, arachidonic acid release, leukotriene and prostaglandin synthesis, fas-mediated apoptosis, and transmembrane ion flux in glucose-stimulated B-cells. Several transcript variants encoding multiple isoforms have been described, but the full-length nature of only three of them have been determined to date. [provided by RefSeq, Dec 2010]
Catalytic Activity: Phosphatidylcholine + H(2)O = 1- acylglycerophosphocholine + a carboxylate.
Disease: Neurodegeneration with brain iron accumulation 2A (NBIA2A) [MIM
Disease: Neurodegeneration with brain iron accumulation 2B (NBIA2B) [MIM
Disease: Parkinson disease 14 (PARK14) [MIM
Enzyme Regulation: Inhibited by calcium-activated calmodulin.
Function: Catalyzes the release of fatty acids from phospholipids. It has been implicated in normal phospholipid remodeling, nitric oxide-induced or vasopressin-induced arachidonic acid release and in leukotriene and prostaglandin production. May participate in fas mediated apoptosis and in regulating transmembrane ion flux in glucose-stimulated B-cells. Has a role in cardiolipin (CL) deacylation. Required for both speed and directionality of monocyte MCP1/CCL2-induced chemotaxis through regulation of F- actin polymerization at the pseudopods.
Function: Isoform ankyrin-iPLA2-1 and isoform ankyrin-iPLA2-2, which lack the catalytic domain, are probably involved in the negative regulation of iPLA2 activity.
Similarity: Contains 1 patatin domain.
Similarity: Contains 7 ANK repeats. {ECO
Subcellular Location: Isoform LH-iPLA2: Membrane; Peripheral membrane protein. Note=Recruited to the membrane-enriched pseudopod upon MCP1/CCL2 stimulation in monocytes.
Subcellular Location: Isoform SH-iPLA2: Cytoplasm.
Subunit: Forms large oligomeric 270-350 kDa structures.
Tissue Specificity: Four different transcripts were found to be expressed in a distinct tissue distribution.
KEGG pathways: Inflammatory mediator regulation of TRP channels; Ras signaling pathway
GO function: calcium-independent phospholipase A2 activity (IEA); phospholipase A2 activity (TAS)
GO process: Fc-gamma receptor signaling pathway involved in phagocytosis (TAS); cardiolipin acyl-chain remodeling (TAS); cardiolipin biosynthetic process (IMP); cell death (IEA); chemotaxis (IEA); glycerophospholipid biosynthetic process (TAS); innate immune response (TAS); lipid catabolic process (IEA); maternal process involved in female pregnancy (IEA); memory (IEA); negative regulation of synaptic transmission, glutamatergic (IEA); phosphatidylcholine acyl-chain remodeling (TAS); phosphatidylethanolamine acyl-chain remodeling (TAS); phospholipid metabolic process (TAS); positive regulation of arachidonic acid secretion (IEA); positive regulation of ceramide biosynthetic process (IEA); positive regulation of cytosolic calcium ion concentration (IEA); positive regulation of exocytosis (IEA); positive regulation of insulin secretion involved in cellular response to glucose stimulus (IEA); positive regulation of protein kinase C signaling (IEA); positive regulation of protein phosphorylation (IEA); positive regulation of release of cytochrome c from mitochondria (IEA); positive regulation of vasodilation (IEA); regulation of store-operated calcium channel activity (IEA); response to endoplasmic reticulum stress (IEA); small molecule metabolic process (TAS); urinary bladder smooth muscle contraction (IEA)
GO component: cytosol (TAS); membrane (IEA); mitochondrion (IEA)
Domains: Acyl transferase/acyl hydrolase/lysophospholipase; Ankyrin repeat; Ankyrin repeat-containing domain; Patatin/Phospholipase A2-related

This is PLA2G6, phospholipase A2, group VI (cytosolic, calcium-independent) (Homo sapiens).